Human-GEM: Carnitine shuttle (endoplasmic reticular)
Organism: Homo sapiens
131 reactions and 6 genes.

reaction | equation | compartment | EC | gene rule | PMID
MAR02780: Acetyl-CoA:carnitine O-acetyltransferase | CoA + O-acetylcarnitine ⇌ acetyl-CoA + L-carnitine | endoplasmic reticulum | 2.3.1.7 | CRAT | 14598172, 2351134, 6361812, 8132483
MAR02778: transport of L-carnitine (cytosol to endoplasmic reticulum) and O-acetylcarnitine (endoplasmic reticulum to cytosol) | L-carnitine [cytosol] + O-acetylcarnitine [endoplasmic reticulum] ⇌ L-carnitine [endoplasmic reticulum] + O-acetylcarnitine [cytosol] | several | - | SLC22A5 | 14598172, 18406340, 6361812, 8132483, 1735445, 1988962, 2351134, 2355017, 7892212
MAR02783: transport of L-carnitine (cytosol to endoplasmic reticulum) and malonyl-carnitine (endoplasmic reticulum to cytosol) | L-carnitine [cytosol] + malonyl-carnitine [endoplasmic reticulum] ⇌ L-carnitine [endoplasmic reticulum] + malonyl-carnitine [cytosol] | several | - | SLC25A20 | 14598172, 18406340, 6361812, 8132483, 1735445, 1988962, 2351134, 2355017, 7892212
MAR02785: palmitoyl-CoA:L-carnitine O-palmitoyltransferase | CoA + malonyl-carnitine ⇌ L-carnitine + malonyl-CoA | endoplasmic reticulum | 2.3.1.7 | CRAT | 1735445, 1988962, 2355017, 6361812, 7892212
MAR02787: transport of dodecanoylcarnitine (endoplasmic reticulum to cytosol) and L-carnitine (cytosol to endoplasmic reticulum) | dodecanoylcarnitine [endoplasmic reticulum] + L-carnitine [cytosol] ⇌ dodecanoylcarnitine [cytosol] + L-carnitine [endoplasmic reticulum] | several | - | SLC22A5 | -
MAR02788: carnitine O-acetyltransferase (dodecanoylcarnitine) | CoA + dodecanoylcarnitine ⇌ lauroyl-CoA + L-carnitine | endoplasmic reticulum | 2.3.1.7 | CRAT | -
MAR02789: transport of L-carnitine (cytosol to endoplasmic reticulum) and tridecanoylcarnitine (endoplasmic reticulum to cytosol) | L-carnitine [cytosol] + tridecanoylcarnitine [endoplasmic reticulum] ⇌ L-carnitine [endoplasmic reticulum] + tridecanoylcarnitine [cytosol] | several | - | SLC22A5 | -
MAR02790: carnitine O-acetyltransferase (tridecanoylcarnitine) | CoA + tridecanoylcarnitine ⇌ L-carnitine + tridecanoyl-CoA | endoplasmic reticulum | 2.3.1.7 | CRAT | -
MAR02791: transport of L-carnitine (cytosol to endoplasmic reticulum) and tetradecanoylcarnitine (endoplasmic reticulum to cytosol) | L-carnitine [cytosol] + tetradecanoylcarnitine [endoplasmic reticulum] ⇌ L-carnitine [endoplasmic reticulum] + tetradecanoylcarnitine [cytosol] | several | - | SLC22A5 | -
MAR02792: carnitine O-acetyltransferase (tetradecanoylcarnitine) | CoA + tetradecanoylcarnitine ⇌ L-carnitine + myristoyl-CoA | endoplasmic reticulum | 2.3.1.7 | CRAT | -
MAR02793: transport of L-carnitine (cytosol to endoplasmic reticulum) and tetradecenoylcarnitine(5) (endoplasmic reticulum to cytosol) | L-carnitine [cytosol] + tetradecenoylcarnitine(5) [endoplasmic reticulum] ⇌ L-carnitine [endoplasmic reticulum] + tetradecenoylcarnitine(5) [cytosol] | several | - | SLC22A5 | -
MAR02794: carnitine O-acetyltransferase ((9E)-tetradecenoyl-CoA) | (9E)-tetradecenoyl-CoA + L-carnitine ⇌ CoA + tetradecenoylcarnitine(5) | endoplasmic reticulum | 2.3.1.7 | CRAT | -
MAR02795: transport of L-carnitine (cytosol to endoplasmic reticulum) and tetradecenoylcarnitine(7) (endoplasmic reticulum to cytosol) | L-carnitine [cytosol] + tetradecenoylcarnitine(7) [endoplasmic reticulum] ⇌ L-carnitine [endoplasmic reticulum] + tetradecenoylcarnitine(7) [cytosol] | several | - | SLC22A5 | -
MAR02796: carnitine O-acetyltransferase ((7Z)-tetradecenoyl-CoA) | (7Z)-tetradecenoyl-CoA + L-carnitine ⇌ CoA + tetradecenoylcarnitine(7) | endoplasmic reticulum | 2.3.1.7 | CRAT | -
MAR02797: transport of L-carnitine (cytosol to endoplasmic reticulum) and tetradecenoylcarnitine(9) (endoplasmic reticulum to cytosol) | L-carnitine [cytosol] + tetradecenoylcarnitine(9) [endoplasmic reticulum] ⇌ L-carnitine [endoplasmic reticulum] + tetradecenoylcarnitine(9) [cytosol] | several | - | SLC22A5 | -
MAR02798: carnitine O-acetyltransferase (5-tetradecenoyl-CoA) | 5-tetradecenoyl-CoA + L-carnitine ⇌ CoA + tetradecenoylcarnitine(9) | endoplasmic reticulum | 2.3.1.7 | CRAT | -
MAR02799: transport of L-carnitine (cytosol to endoplasmic reticulum) and pentadecanoylcarnitine (endoplasmic reticulum to cytosol) | L-carnitine [cytosol] + pentadecanoylcarnitine [endoplasmic reticulum] ⇌ L-carnitine [endoplasmic reticulum] + pentadecanoylcarnitine [cytosol] | several | - | SLC22A5 | -
MAR02800: carnitine O-acetyltransferase (pentadecanoylcarnitine) | CoA + pentadecanoylcarnitine ⇌ L-carnitine + pentadecanoyl-CoA | endoplasmic reticulum | 2.3.1.7 | CRAT | -
MAR02801: transport of L-carnitine (cytosol to endoplasmic reticulum) and L-palmitoylcarnitine (endoplasmic reticulum to cytosol) | L-carnitine [cytosol] + L-palmitoylcarnitine [endoplasmic reticulum] ⇌ L-carnitine [endoplasmic reticulum] + L-palmitoylcarnitine [cytosol] | several | - | SLC22A5 | 14598172, 18406340, 6361812, 8132483, 1735445, 1988962, 2351134, 2355017, 7892212, 9399886
MAR02803: palmitoyl-CoA:L-carnitine O-palmitoyltransferase | CoA + L-palmitoylcarnitine ⇌ L-carnitine + palmitoyl-CoA | endoplasmic reticulum | 2.3.1.7 | - | 1735445, 1988962, 2355017, 6361812, 7892212, 7711730
MAR02805: transport of hexadecenoylcarnitine(9) (endoplasmic reticulum to cytosol) and L-carnitine (cytosol to endoplasmic reticulum) | hexadecenoylcarnitine(9) [endoplasmic reticulum] + L-carnitine [cytosol] ⇌ hexadecenoylcarnitine(9) [cytosol] + L-carnitine [endoplasmic reticulum] | several | - | SLC22A5 | -
MAR02806: carnitine O-acetyltransferase (7-hexadecenoyl-CoA) | 7-hexadecenoyl-CoA + L-carnitine ⇌ CoA + hexadecenoylcarnitine(9) | endoplasmic reticulum | 2.3.1.7 | - | -
MAR02807: transport of L-carnitine (cytosol to endoplasmic reticulum) and palmitoleoyl-carnitine (endoplasmic reticulum to cytosol) | L-carnitine [cytosol] + palmitoleoyl-carnitine [endoplasmic reticulum] ⇌ L-carnitine [endoplasmic reticulum] + palmitoleoyl-carnitine [cytosol] | several | - | SLC22A5 | 14598172, 18406340, 6361812, 8132483, 1735445, 1988962, 2351134, 2355017, 7892212
MAR02809: palmitoyl-CoA:L-carnitine O-palmitoyltransferase | CoA + palmitoleoyl-carnitine ⇌ L-carnitine + palmitoleoyl-CoA | endoplasmic reticulum | 2.3.1.7 | - | 1735445, 1988962, 2355017, 6361812, 7892212
MAR02811: transport of heptadecanoylcarnitine (endoplasmic reticulum to cytosol) and L-carnitine (cytosol to endoplasmic reticulum) | heptadecanoylcarnitine [endoplasmic reticulum] + L-carnitine [cytosol] ⇌ heptadecanoylcarnitine [cytosol] + L-carnitine [endoplasmic reticulum] | several | - | SLC22A5 | -
MAR02812: carnitine O-acetyltransferase (heptadecanoylcarnitine) | CoA + heptadecanoylcarnitine ⇌ heptadecanoyl-CoA + L-carnitine | endoplasmic reticulum | 2.3.1.7 | - | -
MAR02813: transport of heptadecenoylcarnitine(7) (endoplasmic reticulum to cytosol) and L-carnitine (cytosol to endoplasmic reticulum) | heptadecenoylcarnitine(7) [endoplasmic reticulum] + L-carnitine [cytosol] ⇌ heptadecenoylcarnitine(7) [cytosol] + L-carnitine [endoplasmic reticulum] | several | - | SLC22A5 | -
MAR02814: carnitine O-acetyltransferase ((10Z)-heptadecenoyl-CoA) | (10Z)-heptadecenoyl-CoA + L-carnitine ⇌ CoA + heptadecenoylcarnitine(7) | endoplasmic reticulum | 2.3.1.7 | - | -
MAR02815: transport of heptadecenoylcarnitine(8) (endoplasmic reticulum to cytosol) and L-carnitine (cytosol to endoplasmic reticulum) | heptadecenoylcarnitine(8) [endoplasmic reticulum] + L-carnitine [cytosol] ⇌ heptadecenoylcarnitine(8) [cytosol] + L-carnitine [endoplasmic reticulum] | several | - | SLC22A5 | -
MAR02816: carnitine O-acetyltransferase (9-heptadecenoyl-CoA) | 9-heptadecenoyl-CoA + L-carnitine ⇌ CoA + heptadecenoylcarnitine(8) | endoplasmic reticulum | 2.3.1.7 | - | -
MAR02817: transport of L-carnitine (cytosol to endoplasmic reticulum) and stearoylcarnitine (endoplasmic reticulum to cytosol) | L-carnitine [cytosol] + stearoylcarnitine [endoplasmic reticulum] ⇌ L-carnitine [endoplasmic reticulum] + stearoylcarnitine [cytosol] | several | - | SLC22A5 | -
MAR02819: carnitine O-acetyltransferase (stearoylcarnitine) | CoA + stearoylcarnitine ⇌ L-carnitine + stearoyl-CoA | endoplasmic reticulum | 2.3.1.7 | - | -
MAR02821: transport of L-carnitine (cytosol to endoplasmic reticulum) and octadecenoylcarnitine(5) (endoplasmic reticulum to cytosol) | L-carnitine [cytosol] + octadecenoylcarnitine(5) [endoplasmic reticulum] ⇌ L-carnitine [endoplasmic reticulum] + octadecenoylcarnitine(5) [cytosol] | several | - | SLC22A5 | -
MAR02822: carnitine O-acetyltransferase ((13Z)-octadecenoyl-CoA) | (13Z)-octadecenoyl-CoA + L-carnitine ⇌ CoA + octadecenoylcarnitine(5) | endoplasmic reticulum | 2.3.1.7 | - | -
MAR02823: transport of (11Z)-octadecenoylcarnitine (endoplasmic reticulum to cytosol) and L-carnitine (cytosol to endoplasmic reticulum) | L-carnitine [cytosol] + (11Z)-octadecenoylcarnitine [endoplasmic reticulum] ⇌ L-carnitine [endoplasmic reticulum] + (11Z)-octadecenoylcarnitine [cytosol] | several | - | SLC22A5 | -
MAR02824: carnitine O-acetyltransferase (octadecenoylcarnitine(7)) | CoA + (11Z)-octadecenoylcarnitine ⇌ cis-vaccenoyl-CoA + L-carnitine | endoplasmic reticulum | 2.3.1.7 | - | -
MAR02825: transport of L-carnitine (endoplasmic reticulum to cytosol) and L-oleoylcarnitine (cytosol to endoplasmic reticulum) | L-carnitine [endoplasmic reticulum] + L-oleoylcarnitine [cytosol] → L-carnitine [cytosol] + L-oleoylcarnitine [endoplasmic reticulum] | several | - | SLC22A5 | 14598172, 18406340, 6361812, 8132483, 1735445, 1988962, 2351134, 2355017, 7892212
MAR02831: transport of (7Z)-octadecenoylcarnitine (endoplasmic reticulum to cytosol) and L-carnitine (cytosol to endoplasmic reticulum) | L-carnitine [cytosol] + (7Z)-octadecenoylcarnitine [endoplasmic reticulum] ⇌ L-carnitine [endoplasmic reticulum] + (7Z)-octadecenoylcarnitine [cytosol] | several | - | SLC22A5 | -
MAR02827: carnitine O-acetyltransferase (L-oleoylcarnitine) | CoA + L-oleoylcarnitine ⇌ L-carnitine + oleoyl-CoA | endoplasmic reticulum | 2.3.1.7 | - | 1735445, 1988962, 2355017, 6361812, 7892212
MAR02829: transport of (9E)-octadecenoylcarnitine (cytosol to endoplasmic reticulum) and L-carnitine (endoplasmic reticulum to cytosol) | (9E)-octadecenoylcarnitine [cytosol] + L-carnitine [endoplasmic reticulum] → (9E)-octadecenoylcarnitine [endoplasmic reticulum] + L-carnitine [cytosol] | several | - | SLC22A5 | -
MAR02830: carnitine O-acetyltransferase ((9E)-octadecenoylcarnitine) | (9E)-octadecenoylcarnitine + CoA → (9E)-octadecenoyl-CoA + L-carnitine | endoplasmic reticulum | 2.3.1.7 | - | -
MAR02832: carnitine O-acetyltransferase ((7Z)-octadecenoyl-CoA) | (7Z)-octadecenoyl-CoA + L-carnitine ⇌ CoA + (7Z)-octadecenoylcarnitine | endoplasmic reticulum | 2.3.1.7 | - | -
MAR02833: transport of (6Z,9Z)-octadecadienoylcarnitine (cytosol to endoplasmic reticulum) and L-carnitine (endoplasmic reticulum to cytosol) | (6Z,9Z)-octadecadienoylcarnitine [cytosol] + L-carnitine [endoplasmic reticulum] → (6Z,9Z)-octadecadienoylcarnitine [endoplasmic reticulum] + L-carnitine [cytosol] | several | - | SLC22A5 | -
MAR02834: carnitine O-acetyltransferase ((6Z,9Z)-octadecadienoylcarnitine) | (6Z,9Z)-octadecadienoylcarnitine + CoA → (6Z,9Z)-octadecadienoyl-CoA + L-carnitine | endoplasmic reticulum | 2.3.1.7 | - | -
MAR02835: transport of L-carnitine (cytosol to endoplasmic reticulum) and nonadecanoylcarnitine (endoplasmic reticulum to cytosol) | L-carnitine [cytosol] + nonadecanoylcarnitine [endoplasmic reticulum] ⇌ L-carnitine [endoplasmic reticulum] + nonadecanoylcarnitine [cytosol] | several | - | SLC22A5 | -
MAR02836: carnitine O-acetyltransferase (nonadecanoylcarnitine) | CoA + nonadecanoylcarnitine ⇌ L-carnitine + nonadecanoyl-CoA | endoplasmic reticulum | 2.3.1.7 | - | -
MAR02837: transport of eicosanoylcarnitine (endoplasmic reticulum to cytosol) and L-carnitine (cytosol to endoplasmic reticulum) | eicosanoylcarnitine [endoplasmic reticulum] + L-carnitine [cytosol] ⇌ eicosanoylcarnitine [cytosol] + L-carnitine [endoplasmic reticulum] | several | - | SLC22A5 | -
MAR02838: carnitine O-acetyltransferase (eicosanoylcarnitine) | CoA + eicosanoylcarnitine ⇌ eicosanoyl-CoA + L-carnitine | endoplasmic reticulum | 2.3.1.7 | - | -
MAR02839: transport of eicosenoylcarnitine(9) (endoplasmic reticulum to cytosol) and L-carnitine (cytosol to endoplasmic reticulum) | eicosenoylcarnitine(9) [endoplasmic reticulum] + L-carnitine [cytosol] ⇌ eicosenoylcarnitine(9) [cytosol] + L-carnitine [endoplasmic reticulum] | several | - | SLC22A5 | -
MAR02840: carnitine O-acetyltransferase ((11Z)-eicosenoyl-CoA) | (11Z)-eicosenoyl-CoA + L-carnitine ⇌ CoA + eicosenoylcarnitine(9) | endoplasmic reticulum | 2.3.1.7 | - | -
MAR02841: transport of eicosenoylcarnitine(11) (endoplasmic reticulum to cytosol) and L-carnitine (cytosol to endoplasmic reticulum) | eicosenoylcarnitine(11) [endoplasmic reticulum] + L-carnitine [cytosol] ⇌ eicosenoylcarnitine(11) [cytosol] + L-carnitine [endoplasmic reticulum] | several | - | SLC22A5 | -
MAR02842: carnitine O-acetyltransferase (9-eicosenoyl-CoA) | 9-eicosenoyl-CoA + L-carnitine ⇌ CoA + eicosenoylcarnitine(11) | endoplasmic reticulum | 2.3.1.7 | - | -
MAR02843: transport of eicosenoylcarnitine(7) (endoplasmic reticulum to cytosol) and L-carnitine (cytosol to endoplasmic reticulum) | eicosenoylcarnitine(7) [endoplasmic reticulum] + L-carnitine [cytosol] ⇌ eicosenoylcarnitine(7) [cytosol] + L-carnitine [endoplasmic reticulum] | several | - | SLC22A5 | -
MAR02844: carnitine O-acetyltransferase ((13Z)-eicosenoyl-CoA) | (13Z)-eicosenoyl-CoA + L-carnitine ⇌ CoA + eicosenoylcarnitine(7) | endoplasmic reticulum | 2.3.1.7 | - | -
MAR02845: transport of (8Z,11Z)-eicosadienoylcarnitine (cytosol to endoplasmic reticulum) and L-carnitine (endoplasmic reticulum to cytosol) | (8Z,11Z)-eicosadienoylcarnitine [cytosol] + L-carnitine [endoplasmic reticulum] ⇌ (8Z,11Z)-eicosadienoylcarnitine [endoplasmic reticulum] + L-carnitine [cytosol] | several | - | SLC22A5 | -
MAR02846: carnitine O-acetyltransferase ((8Z,11Z)-eicosadienoyl-CoA) | (8Z,11Z)-eicosadienoyl-CoA + L-carnitine ⇌ (8Z,11Z)-eicosadienoylcarnitine + CoA | endoplasmic reticulum | 2.3.1.7 | - | -
MAR02847: transport of (5Z,8Z,11Z)-eicosatrienoylcarnitine (cytosol to endoplasmic reticulum) and L-carnitine (endoplasmic reticulum to cytosol) | (5Z,8Z,11Z)-eicosatrienoylcarnitine [cytosol] + L-carnitine [endoplasmic reticulum] ⇌ (5Z,8Z,11Z)-eicosatrienoylcarnitine [endoplasmic reticulum] + L-carnitine [cytosol] | several | - | SLC22A5 | -
MAR02848: carnitine O-acetyltransferase ((5Z,8Z,11Z)-eicosatrienoyl-CoA) | (5Z,8Z,11Z)-eicosatrienoyl-CoA + L-carnitine ⇌ (5Z,8Z,11Z)-eicosatrienoylcarnitine + CoA | endoplasmic reticulum | 2.3.1.7 | - | -
MAR02849: transport of heneicosanoylcarnitine (endoplasmic reticulum to cytosol) and L-carnitine (cytosol to endoplasmic reticulum) | heneicosanoylcarnitine [endoplasmic reticulum] + L-carnitine [cytosol] ⇌ heneicosanoylcarnitine [cytosol] + L-carnitine [endoplasmic reticulum] | several | - | SLC22A5 | -
MAR02850: carnitine O-acetyltransferase (heneicosanoylcarnitine) | CoA + heneicosanoylcarnitine ⇌ heneicosanoyl-CoA + L-carnitine | endoplasmic reticulum | 2.3.1.7 | - | -
MAR02851: transport of docosanoylcarnitine (endoplasmic reticulum to cytosol) and L-carnitine (cytosol to endoplasmic reticulum) | docosanoylcarnitine [endoplasmic reticulum] + L-carnitine [cytosol] ⇌ docosanoylcarnitine [cytosol] + L-carnitine [endoplasmic reticulum] | several | - | SLC22A5 | -
MAR02852: carnitine O-acetyltransferase (docosanoylcarnitine) | CoA + docosanoylcarnitine ⇌ docosanoyl-CoA + L-carnitine | endoplasmic reticulum | 2.3.1.7 | - | -
MAR02853: transport of docosenoylcarnitine (endoplasmic reticulum to cytosol) and L-carnitine (cytosol to endoplasmic reticulum) | docosenoylcarnitine [endoplasmic reticulum] + L-carnitine [cytosol] ⇌ docosenoylcarnitine [cytosol] + L-carnitine [endoplasmic reticulum] | several | - | SLC22A5 | -
MAR02854: carnitine O-acetyltransferase ((13Z)-docosenoyl-CoA) | (13Z)-docosenoyl-CoA + L-carnitine ⇌ CoA + docosenoylcarnitine | endoplasmic reticulum | 2.3.1.7 | - | -
MAR02855: transport of docosenoylcarnitine(11) (endoplasmic reticulum to cytosol) and L-carnitine (cytosol to endoplasmic reticulum) | docosenoylcarnitine(11) [endoplasmic reticulum] + L-carnitine [cytosol] ⇌ docosenoylcarnitine(11) [cytosol] + L-carnitine [endoplasmic reticulum] | several | - | SLC22A5 | -
MAR02856: carnitine O-acetyltransferase ((11Z)-docosenoyl-CoA) | (11Z)-docosenoyl-CoA + L-carnitine ⇌ CoA + docosenoylcarnitine(11) | endoplasmic reticulum | 2.3.1.7 | - | -
MAR02857: transport of L-carnitine (cytosol to endoplasmic reticulum) and octadecatrienoylcarnitine (endoplasmic reticulum to cytosol) | L-carnitine [cytosol] + octadecatrienoylcarnitine [endoplasmic reticulum] ⇌ L-carnitine [endoplasmic reticulum] + octadecatrienoylcarnitine [cytosol] | several | - | SLC22A5 | -
MAR02859: carnitine O-acetyltransferase (octadecatrienoylcarnitine) | CoA + octadecatrienoylcarnitine ⇌ L-carnitine + linolenoyl-CoA | endoplasmic reticulum | 2.3.1.7 | - | -
MAR02861: transport of (6Z,9Z,12Z,15Z)-octadecatetraenoylcarnitine (cytosol to endoplasmic reticulum) and L-carnitine (endoplasmic reticulum to cytosol) | (6Z,9Z,12Z,15Z)-octadecatetraenoylcarnitine [cytosol] + L-carnitine [endoplasmic reticulum] ⇌ (6Z,9Z,12Z,15Z)-octadecatetraenoylcarnitine [endoplasmic reticulum] + L-carnitine [cytosol] | several | - | SLC22A5 | -
MAR02862: carnitine O-acetyltransferase ((6Z,9Z,12Z,15Z)-octadecatetraenoyl-CoA) | (6Z,9Z,12Z,15Z)-octadecatetraenoyl-CoA + L-carnitine ⇌ (6Z,9Z,12Z,15Z)-octadecatetraenoylcarnitine + CoA | endoplasmic reticulum | 2.3.1.7 | - | -
MAR02863: transport of (8Z,11Z,14Z,17Z)-eicosatetraenoylcarnitine (cytosol to endoplasmic reticulum) and L-carnitine (endoplasmic reticulum to cytosol) | (8Z,11Z,14Z,17Z)-eicosatetraenoylcarnitine [cytosol] + L-carnitine [endoplasmic reticulum] ⇌ (8Z,11Z,14Z,17Z)-eicosatetraenoylcarnitine [endoplasmic reticulum] + L-carnitine [cytosol] | several | - | SLC22A5 | -
MAR02864: carnitine O-acetyltransferase ((8Z,11Z,14Z,17Z)-eicosatetraenoyl-CoA) | (8Z,11Z,14Z,17Z)-eicosatetraenoyl-CoA + L-carnitine ⇌ (8Z,11Z,14Z,17Z)-eicosatetraenoylcarnitine + CoA | endoplasmic reticulum | 2.3.1.7 | - | -
MAR02865: transport of (5Z,8Z,11Z,14Z,17Z)-eicosapentaenoylcarnitine (cytosol to endoplasmic reticulum) and L-carnitine (endoplasmic reticulum to cytosol) | (5Z,8Z,11Z,14Z,17Z)-eicosapentaenoylcarnitine [cytosol] + L-carnitine [endoplasmic reticulum] ⇌ (5Z,8Z,11Z,14Z,17Z)-eicosapentaenoylcarnitine [endoplasmic reticulum] + L-carnitine [cytosol] | several | - | SLC22A5 | -
MAR02866: carnitine O-acetyltransferase ((5Z,8Z,11Z,14Z,17Z)-eicosapentaenoyl-CoA) | (5Z,8Z,11Z,14Z,17Z)-eicosapentaenoyl-CoA + L-carnitine ⇌ (5Z,8Z,11Z,14Z,17Z)-eicosapentaenoylcarnitine + CoA | endoplasmic reticulum | 2.3.1.7 | - | -
MAR02867: transport of (7Z,10Z,13Z,16Z,19Z)-docosapentaenoylcarnitine (cytosol to endoplasmic reticulum) and L-carnitine (endoplasmic reticulum to cytosol) | (7Z,10Z,13Z,16Z,19Z)-docosapentaenoylcarnitine [cytosol] + L-carnitine [endoplasmic reticulum] ⇌ (7Z,10Z,13Z,16Z,19Z)-docosapentaenoylcarnitine [endoplasmic reticulum] + L-carnitine [cytosol] | several | - | SLC22A5 | -
MAR02868: carnitine O-acetyltransferase ((7Z,10Z,13Z,16Z,19Z)-docosapentaenoyl-CoA) | (7Z,10Z,13Z,16Z,19Z)-docosapentaenoyl-CoA + L-carnitine ⇌ (7Z,10Z,13Z,16Z,19Z)-docosapentaenoylcarnitine + CoA | endoplasmic reticulum | 2.3.1.7 | - | -
MAR02869: transport of docosahexaenoylcarnitine (endoplasmic reticulum to cytosol) and L-carnitine (cytosol to endoplasmic reticulum) | docosahexaenoylcarnitine [endoplasmic reticulum] + L-carnitine [cytosol] ⇌ docosahexaenoylcarnitine [cytosol] + L-carnitine [endoplasmic reticulum] | several | - | SLC22A5 | -
MAR02870: carnitine O-acetyltransferase ((4Z,7Z,10Z,13Z,16Z,19Z)-docosahexaenoyl-CoA) | (4Z,7Z,10Z,13Z,16Z,19Z)-docosahexaenoyl-CoA + L-carnitine ⇌ CoA + docosahexaenoylcarnitine | endoplasmic reticulum | 2.3.1.7 | - | -
MAR02871: transport of (11Z,14Z,17Z)-eicosatrienoylcarnitine (cytosol to endoplasmic reticulum) and L-carnitine (endoplasmic reticulum to cytosol) | (11Z,14Z,17Z)-eicosatrienoylcarnitine [cytosol] + L-carnitine [endoplasmic reticulum] ⇌ (11Z,14Z,17Z)-eicosatrienoylcarnitine [endoplasmic reticulum] + L-carnitine [cytosol] | several | - | SLC22A5 | -
MAR02872: carnitine O-acetyltransferase ((11Z,14Z,17Z)-eicosatrienoyl-CoA) | (11Z,14Z,17Z)-eicosatrienoyl-CoA + L-carnitine ⇌ (11Z,14Z,17Z)-eicosatrienoylcarnitine + CoA | endoplasmic reticulum | 2.3.1.7 | - | -
MAR02873: transport of 13,16,19-docosatrienoylcarnitine (cytosol to endoplasmic reticulum) and L-carnitine (endoplasmic reticulum to cytosol) | 13,16,19-docosatrienoylcarnitine [cytosol] + L-carnitine [endoplasmic reticulum] ⇌ 13,16,19-docosatrienoylcarnitine [endoplasmic reticulum] + L-carnitine [cytosol] | several | - | SLC22A5 | -
MAR02874: carnitine O-acetyltransferase (13,16,19-docosatrienoyl-CoA) | 13,16,19-docosatrienoyl-CoA + L-carnitine ⇌ 13,16,19-docosatrienoylcarnitine + CoA | endoplasmic reticulum | 2.3.1.7 | - | -
MAR02875: transport of 10,13,16,19-docosatetraenoylcarnitine (cytosol to endoplasmic reticulum) and L-carnitine (endoplasmic reticulum to cytosol) | 10,13,16,19-docosatetraenoylcarnitine [cytosol] + L-carnitine [endoplasmic reticulum] ⇌ 10,13,16,19-docosatetraenoylcarnitine [endoplasmic reticulum] + L-carnitine [cytosol] | several | - | SLC22A5 | -
MAR02876: carnitine O-acetyltransferase (10,13,16,19-docosatetraenoyl-CoA) | 10,13,16,19-docosatetraenoyl-CoA + L-carnitine ⇌ 10,13,16,19-docosatetraenoylcarnitine + CoA | endoplasmic reticulum | 2.3.1.7 | - | -
MAR02878: solute carrier (12,15,18,21-tetracosatetraenoylcarnitine) | 12,15,18,21-tetracosatetraenoylcarnitine [cytosol] + L-carnitine [endoplasmic reticulum] ⇌ 12,15,18,21-tetracosatetraenoylcarnitine [endoplasmic reticulum] + L-carnitine [cytosol] | several | - | SLC22A5 | -
MAR02879: carnitine O-acetyltransferase (12,15,18,21-tetracosatetraenoyl-CoA) | 12,15,18,21-tetracosatetraenoyl-CoA + L-carnitine ⇌ 12,15,18,21-tetracosatetraenoylcarnitine + CoA | endoplasmic reticulum | 2.3.1.7 | - | -
MAR02880: transport of L-carnitine (cytosol to endoplasmic reticulum) and linoleic-carnitine (endoplasmic reticulum to cytosol) | L-carnitine [cytosol] + linoleic-carnitine [endoplasmic reticulum] ⇌ L-carnitine [endoplasmic reticulum] + linoleic-carnitine [cytosol] | several | - | SLC22A5 | -
MAR02882: palmitoyl-CoA:L-carnitine O-palmitoyltransferase | CoA + linoleic-carnitine ⇌ L-carnitine + linoleoyl-CoA | endoplasmic reticulum | 2.3.1.7 | - | -
MAR02884: transport of gamma-linolenoylcarnitine (endoplasmic reticulum to cytosol) and L-carnitine (cytosol to endoplasmic reticulum) | gamma-linolenoylcarnitine [endoplasmic reticulum] + L-carnitine [cytosol] ⇌ gamma-linolenoylcarnitine [cytosol] + L-carnitine [endoplasmic reticulum] | several | - | SLC22A5 | -
MAR02886: carnitine O-acetyltransferase (gamma-linolenoylcarnitine) | CoA + gamma-linolenoylcarnitine ⇌ gamma-linolenoyl-CoA + L-carnitine | endoplasmic reticulum | 2.3.1.7 | - | -
MAR02888: transport of eicosatrienoylcarnitine (endoplasmic reticulum to cytosol) and L-carnitine (cytosol to endoplasmic reticulum) | eicosatrienoylcarnitine [endoplasmic reticulum] + L-carnitine [cytosol] ⇌ eicosatrienoylcarnitine [cytosol] + L-carnitine [endoplasmic reticulum] | several | - | SLC22A5 | -
MAR02890: carnitine O-acetyltransferase (eicosatrienoylcarnitine) | CoA + eicosatrienoylcarnitine ⇌ dihomo-gamma-linolenoyl-CoA + L-carnitine | endoplasmic reticulum | 2.3.1.7 | - | -
MAR02892: transport of arachidonyl-carnitine (endoplasmic reticulum to cytosol) and L-carnitine (cytosol to endoplasmic reticulum) | arachidonyl-carnitine [endoplasmic reticulum] + L-carnitine [cytosol] ⇌ arachidonyl-carnitine [cytosol] + L-carnitine [endoplasmic reticulum] | several | - | SLC22A5 | -
MAR02894: palmitoyl-CoA:L-carnitine O-palmitoyltransferase | arachidonyl-carnitine + CoA ⇌ arachidonoyl-CoA + L-carnitine | endoplasmic reticulum | 2.3.1.7 | - | -
MAR02896: transport of docosatetraenoylcarnitine (endoplasmic reticulum to cytosol) and L-carnitine (cytosol to endoplasmic reticulum) | L-carnitine [cytosol] + docosatetraenoylcarnitine [endoplasmic reticulum] ⇌ L-carnitine [endoplasmic reticulum] + docosatetraenoylcarnitine [cytosol] | several | - | SLC22A5 | -
MAR02897: carnitine O-acetyltransferase ((7Z,10Z,13Z,16Z)-docosatetraenoyl-CoA) | (7Z,10Z,13Z,16Z)-docosatetraenoyl-CoA + L-carnitine ⇌ CoA + docosatetraenoylcarnitine | endoplasmic reticulum | 2.3.1.7 | - | -
MAR02898: transport of (4Z,7Z,10Z,13Z,16Z)-docosapentaenoylcarnitine (cytosol to endoplasmic reticulum) and L-carnitine (endoplasmic reticulum to cytosol) | (4Z,7Z,10Z,13Z,16Z)-docosapentaenoylcarnitine [cytosol] + L-carnitine [endoplasmic reticulum] ⇌ (4Z,7Z,10Z,13Z,16Z)-docosapentaenoylcarnitine [endoplasmic reticulum] + L-carnitine [cytosol] | several | - | SLC22A5 | -
MAR02899: carnitine O-acetyltransferase ((4Z,7Z,10Z,13Z,16Z)-docosapentaenoyl-CoA) | (4Z,7Z,10Z,13Z,16Z)-docosapentaenoyl-CoA + L-carnitine ⇌ (4Z,7Z,10Z,13Z,16Z)-docosapentaenoylcarnitine + CoA | endoplasmic reticulum | 2.3.1.7 | - | -
MAR02900: transport of eicosadienoylcarnitine (endoplasmic reticulum to cytosol) and L-carnitine (cytosol to endoplasmic reticulum) | eicosadienoylcarnitine [endoplasmic reticulum] + L-carnitine [cytosol] ⇌ eicosadienoylcarnitine [cytosol] + L-carnitine [endoplasmic reticulum] | several | - | SLC22A5 | -
MAR02901: carnitine O-acetyltransferase ((11Z,14Z)-eicosadienoyl-CoA) | (11Z,14Z)-eicosadienoyl-CoA + L-carnitine ⇌ CoA + eicosadienoylcarnitine | endoplasmic reticulum | 2.3.1.7 | - | -
MAR02902: transport of (13Z,16Z)-docosadienoylcarnitine (cytosol to endoplasmic reticulum) and L-carnitine (endoplasmic reticulum to cytosol) | (13Z,16Z)-docosadienoylcarnitine [cytosol] + L-carnitine [endoplasmic reticulum] ⇌ (13Z,16Z)-docosadienoylcarnitine [endoplasmic reticulum] + L-carnitine [cytosol] | several | - | SLC22A5 | -
MAR02903: carnitine O-acetyltransferase ((13Z,16Z)-docosadienoyl-CoA) | (13Z,16Z)-docosadienoyl-CoA + L-carnitine ⇌ (13Z,16Z)-docosadienoylcarnitine + CoA | endoplasmic reticulum | 2.3.1.7 | - | -
MAR02904: transport of 10,13,16-docosatrienoylcarnitine (cytosol to endoplasmic reticulum) and L-carnitine (endoplasmic reticulum to cytosol) | 10,13,16-docosatrienoylcarnitine [cytosol] + L-carnitine [endoplasmic reticulum] ⇌ 10,13,16-docosatrienoylcarnitine [endoplasmic reticulum] + L-carnitine [cytosol] | several | - | SLC22A5 | -
MAR02905: carnitine O-acetyltransferase (10,13,16-docosatrienoyl-CoA) | 10,13,16-docosatrienoyl-CoA + L-carnitine ⇌ 10,13,16-docosatrienoylcarnitine + CoA | endoplasmic reticulum | 2.3.1.7 | - | -
MAR02906: carnitine O-palmitoyltransferase (tricosanoylcarnitine) | CoA + tricosanoylcarnitine ⇌ L-carnitine + tricosanoyl-CoA | cytosol | 2.3.1.21 | CPT1A or CPT1C or CPT1B | -
MAR02907: transport of L-carnitine (cytosol to endoplasmic reticulum) and tricosanoylcarnitine (endoplasmic reticulum to cytosol) | L-carnitine [cytosol] + tricosanoylcarnitine [endoplasmic reticulum] ⇌ L-carnitine [endoplasmic reticulum] + tricosanoylcarnitine [cytosol] | several | - | SLC22A5 | -
MAR02908: carnitine O-acetyltransferase (tricosanoylcarnitine) | CoA + tricosanoylcarnitine ⇌ L-carnitine + tricosanoyl-CoA | endoplasmic reticulum | 2.3.1.7 | - | -
MAR02910: transport of L-carnitine (cytosol to endoplasmic reticulum) and tetracosanoylcarnitine (endoplasmic reticulum to cytosol) | L-carnitine [cytosol] + tetracosanoylcarnitine [endoplasmic reticulum] ⇌ L-carnitine [endoplasmic reticulum] + tetracosanoylcarnitine [cytosol] | several | - | SLC22A5 | -
MAR02911: carnitine O-acetyltransferase (tetracosanoylcarnitine) | CoA + tetracosanoylcarnitine ⇌ L-carnitine + tetracosanoyl-CoA | endoplasmic reticulum | 2.3.1.7 | - | -
MAR02913: solute carrier ((15Z)-tetracosenoylcarnitine) | (15Z)-tetracosenoylcarnitine [cytosol] + L-carnitine [endoplasmic reticulum] ⇌ (15Z)-tetracosenoylcarnitine [endoplasmic reticulum] + L-carnitine [cytosol] | several | - | SLC22A5 | -
MAR02914: carnitine O-acetyltransferase ((15Z)-tetracosenoyl-CoA) | (15Z)-tetracosenoyl-CoA + L-carnitine ⇌ (15Z)-tetracosenoylcarnitine + CoA | endoplasmic reticulum | 2.3.1.7 | - | -
MAR02909: carnitine O-palmitoyltransferase (tetracosanoylcarnitine) | CoA + tetracosanoylcarnitine ⇌ L-carnitine + tetracosanoyl-CoA | cytosol | 2.3.1.21 | CPT1A or CPT1C or CPT1B | -
MAR02912: carnitine O-palmitoyltransferase ((15Z)-tetracosenoyl-CoA) | (15Z)-tetracosenoyl-CoA + L-carnitine ⇌ (15Z)-tetracosenoylcarnitine + CoA | cytosol | 2.3.1.21 | CPT1A or CPT1C or CPT1B | -
MAR02915: carnitine O-palmitoyltransferase (hexacosanoylcarnitine) | CoA + hexacosanoylcarnitine ⇌ hexacosanoyl-CoA + L-carnitine | cytosol | 2.3.1.21 | CPT1A or CPT1C or CPT1B | -
MAR02916: solute carrier (hexacosanoylcarnitine) | hexacosanoylcarnitine [endoplasmic reticulum] + L-carnitine [cytosol] ⇌ hexacosanoylcarnitine [cytosol] + L-carnitine [endoplasmic reticulum] | several | - | SLC22A5 | -
MAR02917: carnitine O-acetyltransferase (hexacosanoylcarnitine) | CoA + hexacosanoylcarnitine ⇌ hexacosanoyl-CoA + L-carnitine | endoplasmic reticulum | 2.3.1.7 | - | -
MAR02919: solute carrier (hexacosenoylcarnitine) | hexacosenoylcarnitine [endoplasmic reticulum] + L-carnitine [cytosol] ⇌ hexacosenoylcarnitine [cytosol] + L-carnitine [endoplasmic reticulum] | several | - | SLC22A5 | -
MAR02918: carnitine O-palmitoyltransferase (hexacosenoylcarnitine) | CoA + hexacosenoylcarnitine ⇌ hexacosenoyl-CoA + L-carnitine | cytosol | 2.3.1.21 | CPT1A or CPT1C or CPT1B | -
MAR02921: carnitine O-palmitoyltransferase ((9Z,12Z,15Z,18Z,21Z)-tetracosapentaenoyl-CoA) | (9Z,12Z,15Z,18Z,21Z)-tetracosapentaenoyl-CoA + L-carnitine ⇌ (9Z,12Z,15Z,18Z,21Z)-tetracosapentaenoylcarnitine + CoA | cytosol | 2.3.1.21 | CPT1A or CPT1C or CPT1B | -
MAR02922: solute carrier ((9Z,12Z,15Z,18Z,21Z)-tetracosapentaenoylcarnitine) | (9Z,12Z,15Z,18Z,21Z)-tetracosapentaenoylcarnitine [cytosol] + L-carnitine [endoplasmic reticulum] ⇌ (9Z,12Z,15Z,18Z,21Z)-tetracosapentaenoylcarnitine [endoplasmic reticulum] + L-carnitine [cytosol] | several | - | SLC22A5 | -
MAR02923: carnitine O-acetyltransferase ((9Z,12Z,15Z,18Z,21Z)-tetracosapentaenoyl-CoA) | (9Z,12Z,15Z,18Z,21Z)-tetracosapentaenoyl-CoA + L-carnitine ⇌ (9Z,12Z,15Z,18Z,21Z)-tetracosapentaenoylcarnitine + CoA | endoplasmic reticulum | 2.3.1.7 | - | -
MAR02924: carnitine O-palmitoyltransferase ((9Z,12Z,15Z,18Z)-tetracosatetraenoyl-CoA) | (9Z,12Z,15Z,18Z)-tetracosatetraenoyl-CoA + L-carnitine ⇌ (9Z,12Z,15Z,18Z)-tetracosatetraenoylcarnitine + CoA | cytosol | 2.3.1.21 | CPT1A or CPT1B | -
MAR02925: solute carrier ((9Z,12Z,15Z,18Z)-tetracosatetraenoylcarnitine) | (9Z,12Z,15Z,18Z)-tetracosatetraenoylcarnitine [cytosol] + L-carnitine [endoplasmic reticulum] ⇌ (9Z,12Z,15Z,18Z)-tetracosatetraenoylcarnitine [endoplasmic reticulum] + L-carnitine [cytosol] | several | - | SLC22A5 | -
MAR02926: carnitine O-acetyltransferase ((9Z,12Z,15Z,18Z)-tetracosatetraenoyl-CoA) | (9Z,12Z,15Z,18Z)-tetracosatetraenoyl-CoA + L-carnitine ⇌ (9Z,12Z,15Z,18Z)-tetracosatetraenoylcarnitine + CoA | endoplasmic reticulum | 2.3.1.7 | - | -
MAR02927: carnitine O-palmitoyltransferase ((6Z,9Z,12Z,15Z,18Z)-tetracosapentaenoyl-CoA) | (6Z,9Z,12Z,15Z,18Z)-tetracosapentaenoyl-CoA + L-carnitine ⇌ (6Z,9Z,12Z,15Z,18Z)-tetracosapentaenoylcarnitine + CoA | cytosol | 2.3.1.21 | CPT1A or CPT1C or CPT1B | -
MAR02928: solute carrier ((6Z,9Z,12Z,15Z,18Z)-tetracosapentaenoylcarnitine) | (6Z,9Z,12Z,15Z,18Z)-tetracosapentaenoylcarnitine [cytosol] + L-carnitine [endoplasmic reticulum] ⇌ (6Z,9Z,12Z,15Z,18Z)-tetracosapentaenoylcarnitine [endoplasmic reticulum] + L-carnitine [cytosol] | several | - | SLC22A5 | -
MAR02929: carnitine O-acetyltransferase ((6Z,9Z,12Z,15Z,18Z)-tetracosapentaenoyl-CoA) | (6Z,9Z,12Z,15Z,18Z)-tetracosapentaenoyl-CoA + L-carnitine ⇌ (6Z,9Z,12Z,15Z,18Z)-tetracosapentaenoylcarnitine + CoA | endoplasmic reticulum | 2.3.1.7 | - | -
MAR02930: carnitine O-palmitoyltransferase | (6Z,9Z,12Z,15Z,18Z,21Z)-tetracosahexaenoyl-CoA + L-carnitine ⇌ (6Z,9Z,12Z,15Z,18Z,21Z)-tetracosahexaenoylcarnitine + CoA | cytosol | 2.3.1.21 | CPT1A or CPT1C or CPT1B | -
MAR02931: solute carrier ((6Z,9Z,12Z,15Z,18Z,21Z)-tetracosahexaenoylcarnitine) | (6Z,9Z,12Z,15Z,18Z,21Z)-tetracosahexaenoylcarnitine [cytosol] + L-carnitine [endoplasmic reticulum] ⇌ (6Z,9Z,12Z,15Z,18Z,21Z)-tetracosahexaenoylcarnitine [endoplasmic reticulum] + L-carnitine [cytosol] | several | - | SLC22A5 | -
MAR02932: carnitine O-acetyltransferase ((6Z,9Z,12Z,15Z,18Z,21Z)-tetracosahexaenoyl-CoA) | (6Z,9Z,12Z,15Z,18Z,21Z)-tetracosahexaenoyl-CoA + L-carnitine ⇌ (6Z,9Z,12Z,15Z,18Z,21Z)-tetracosahexaenoylcarnitine + CoA | endoplasmic reticulum | 2.3.1.7 | - | -
MAR02920: carnitine O-acetyltransferase (hexacosenoylcarnitine) | CoA + hexacosenoylcarnitine ⇌ hexacosenoyl-CoA + L-carnitine | endoplasmic reticulum | 2.3.1.7 | - | -

Genes: SLC22A5, CRAT, SLC25A20, CPT1A, CPT1C, CPT1B